Organism: Xanthomonas citri pv. citri (strain 306)

Sub-pathway: L-methionine from S-methyl-5-thio-alpha-D-ribose 1-phosphate
Step 1 of 6: Methylthioribose-1-phosphate isomerase, gene mtnA (XAC1630), UniProt Q8PM04, EC 5.3.1.23
  5-(methylsulfanyl)-alpha-D-ribose 1-phosphate = 5-(methylsulfanyl)-D-ribulose 1-phosphate [RHEA:19989]
  Function: Catalyzes the interconversion of methylthioribose-1-phosphate (MTR-1-P) into methylthioribulose-1-phosphate (MTRu-1-P).
  Evidence for the pathway: by sequence model
Step 2 of 6: Methylthioribulose-1-phosphate dehydratase, gene mtnB (XAC1840), UniProt Q8PLG0, EC 4.2.1.109
  5-(methylsulfanyl)-D-ribulose 1-phosphate = 5-methylsulfanyl-2,3-dioxopentyl phosphate + H2O [RHEA:15549]
  Cofactors: Zn(2+)
  Function: Catalyzes the dehydration of methylthioribulose-1-phosphate (MTRu-1-P) into 2,3-diketo-5-methylthiopentyl-1-phosphate (DK-MTP-1-P).
  Evidence for the pathway: by sequence model
Step 3 of 6: Enolase-phosphatase E1, gene mtnC (XAC1838), UniProt Q8PLG2, EC 3.1.3.77
  5-methylsulfanyl-2,3-dioxopentyl phosphate + H2O = 1,2-dihydroxy-5-(methylsulfanyl)pent-1-en-3-one + phosphate [RHEA:21700]
  Cofactors: Mg(2+)
  Function: Bifunctional enzyme that catalyzes the enolization of 2,3-diketo-5-methylthiopentyl-1-phosphate (DK-MTP-1-P) into the intermediate 2-hydroxy-3-keto-5-methylthiopentenyl-1-phosphate (HK-MTPenyl-1-P), which is then dephosphorylated to form the acireductone 1,2-dihydroxy-3-keto-5-methylthiopentene (DHK-MTPene).
  Evidence for the pathway: by sequence model
Step 4 of 6: Enolase-phosphatase E1, gene mtnC (XAC1838), UniProt Q8PLG2, EC 3.1.3.77
  5-methylsulfanyl-2,3-dioxopentyl phosphate + H2O = 1,2-dihydroxy-5-(methylsulfanyl)pent-1-en-3-one + phosphate [RHEA:21700]
  Cofactors: Mg(2+)
  Evidence for the pathway: by sequence model
Step 5 of 6: Acireductone dioxygenase, gene mtnD (XAC1839), UniProt Q8PLG1, EC 1.13.11.54, 1.13.11.53
  1,2-dihydroxy-5-(methylsulfanyl)pent-1-en-3-one + O2 = 3-(methylsulfanyl)propanoate + CO + formate + 2 H(+) [RHEA:14161]
  1,2-dihydroxy-5-(methylsulfanyl)pent-1-en-3-one + O2 = 4-methylsulfanyl-2-oxobutanoate + formate + 2 H(+) [RHEA:24504]
  Cofactors: Fe(2+), Ni(2+)
  Evidence for the pathway: by sequence model

Pathway: L-methionine biosynthesis via salvage pathway (amino-acid biosynthesis) in Xanthomonas citri pv. citri (strain 306).
